Possible Caenorhabditis elegans genes, matched automatically to the figure's text: ire-1, atf-6, pek-1, xbp-1, atf-4
Possible Homo sapiens genes, matched automatically to the figure's text: ATF6, XBP1, ATF4
Possible Mus musculus genes, matched automatically to the figure's text: Atf6, Xbp1, te

Caption: Activation of the endoplasmic reticulum UPR (UPRER) in C. elegans. There are three transducers of the UPRER on the ER membrane: IRE1, PERK, and ATF6 (; ; ). These are activated by the accumulation of misfolded/unfolded proteins (A) or by membrane lipid perturbation (B). (C—D) Once the UPR is activated by lipid perturbation or unfolded protein, the IRE-1 branch regulates downstream genes through the JNK pathway, the IRE1-dependent decay of mRNA, and the spliced XBP-1. Spliced XBP-1 functions as a transcription factor. The PEK-1 branch regulates downstream genes via the transcription factor ATF-4. The ATF-6 branch regulates downstream genes through the cleaved N-term of ATF-6. (E) The downstream UPR genes include apoptosis, autophagy, and lipid metabolism pathways’ genes. Specific response genes are transcribed based on whether the UPR is activated by protein or lipid stress (; ; ). Activation of spliced xbp-1 in the CEPsh glia or neurons extends lifespan in C. elegans (; ).
Paper: Maintenance of protein homeostasis in glia extends lifespan in C. elegans. Lei Wang, et al. Exp Neurol. ;339:113648-113648. PMC8848293, F2
Pathway figure: Maintenance of protein homeostasis in glia extends lifespan in C. elegans
